Organism: Homo sapiens
Source: CORUM
Cell line: HEK 293T cells
Purification: coimmunoprecipitation
Reference: PMID 26644512

Subunits (3):
- DAAM1 (dishevelled associated activator of morphogenesis 1): Disheveled-associated activator of morphogenesis 1
- NPHP4 (nephrocystin 4): Nephrocystin-4
- INTU (inturned planar cell polarity protein): Protein inturned

Complex: DAAM1-INTU-NPHP4 complex
Functions: cilium assembly
